MIR520H (microRNA 520h)
Signalling relations curated in SPIKE. Organism: Homo sapiens.

- Downstream: MIR520H inhibits (-) VEGFA. ELISA [Ye 2008, PMID 18320040]
- Downstream: MIR520H inhibits (-) ABCG2. activity assay [Liao 2008, PMID 18189265]